Pathway figure: Estrogens and Progestogens in Triple Negative Breast Cancer: Do They Harm?
Paper: Estrogens and Progestogens in Triple Negative Breast Cancer: Do They Harm?. Mark van Barele, et al. Cancers (Basel). 2021 Jun;13(11):2506. PMC8196589, F1
Text mining of the figure suggests these Homo sapiens genes: AR, EGFR, SRC

Caption: Schematic overview of the non-present canonical ER/PR pathways (indicated by the red crosses) and potential alternative pathways for estrogen and progestogen action in TNBC. Normal pointed arrows indicate stimulation, stunted arrows indicate inhibition (dashed arrow = weak or uncertain effect). Red crosses indicate the absence of the traditional hormonal pathway in TNBC. Inhibitory effect on (mutant)TP53 is most likely ERβ specific. (a) Stimulation of hormonal pathways in a physiological premenopausal state. (b) Inhibition of hormonal pathways in a physiological postmenopausal state. Abbreviations: HRT, hormone replacement therapy; ER, estrogen receptor; PR, progesterone receptor; AR, androgen receptor; E2, 17β-estradiol; P4, progesterone; DHT/T, dihydrotestosterone and/or testosterone; DHEA, dehydroepiandrosterone; ERE, estrogen response element; ARE, androgen response element; TNBC, triple-negative breast cancer; RANK, Receptor Activator of Nuclear Factor Kappa-B; RANKL, RANK-ligand; NF-κB, nuclear factor kappa-B; GPER, G protein-coupled estrogen receptor; EGFR, epithelial growth factor receptor; Src, SRC proto-oncogene, non-receptor tyrosine kinase; EGF, epithelial growth factor; Ras, Ras subfamily of small GTPases; Raf1, Raf-1 proto-oncogene, serine/threonine kinase; MEK1/2, mitogen-activated protein kinase kinase (MAPKK) 1, 2; ERK1/2, mitogen-activated protein kinase (MAPK) 1, 2; 3β-HSD, 3β-hydroxysteroid dehydrogenase; 17β-HSD, 17β-hydroxysteroid dehydrogenase; 5α-red, 5α-reductase; (m)TP53, (mutant)tumor protein 53.
